MNXR120605: reaction in the MetaNetX namespace

Reaction: 3,4,15-triacetoxyscirpenol + a reduced flavin + O2 = 3-acetylneosolaniol + an oxidized flavin + H2O
Not balanced or not checked.
Compounds:
- 3,4,15-triacetoxyscirpenol (MNXM163663; metacycM:CPD-18413), C21H28O8, charge 0, SMILES CC(=O)OC[C@]12CCC(C)=C[C@H]1O[C@@H]1[C@H](OC(C)=O)[C@@H](OC(C)=O)[C@@]2(C)C12CO2
- a reduced flavin (MNXM728238; chebi:62787), C12H11N4O2*, charge 0, SMILES [*]N1C2=CC(C)=C(C)C=C2NC2=C1NC(=O)NC2=O
- O2 (MNXM735438; chebi:15379), O2, charge 0, SMILES O=O
- 3-acetylneosolaniol (MNXM164211; metacycM:CPD-18414), C21H28O9, charge 0, SMILES CC(=O)OC[C@]12C[C@H](O)C(C)=C[C@H]1O[C@@H]1[C@H](OC(C)=O)[C@@H](OC(C)=O)[C@@]2(C)C12CO2
- an oxidized flavin (MNXM729100; chebi:60531), C12H8N4O2*, charge -1, SMILES [*]N1C2=CC(C)=C(C)C=C2N=C2C(=O)[N-]C(=O)N=C21
- H2O (WATER; mnx:WATER), H2O, charge 0, SMILES [H]O[H]
EC numbers: 1.14.14

The same reaction in each source database:
- MetaCyc RXN-17040: 3,4,15-triacetoxyscirpenol + a reduced [NADPH-hemoprotein reductase] + dioxygen => 3-acetylneosolaniol + an oxidized [NADPH-hemoprotein reductase] + H2O
